Nuclear receptors meta-pathway
Organism: Homo sapiens. WikiPathways WP2882.
Classified as: transcription factor mediated signaling pathway; regulatory pathway

In the field of molecular biology, nuclear receptors are a class of proteins found within cells that are responsible for sensing steroid and thyroid hormones and certain other molecules. In response, these receptors work with other proteins to regulate the expression of specific genes, thereby controlling the development, homeostasis, and metabolism of the organism.

Nuclear receptors have the ability to directly bind to DNA and regulate the expression of adjacent genes, hence these receptors are classified as transcription factors. The regulation of gene expression by nuclear receptors generally only happens when a ligand is present. More specifically, ligand binding to a nuclear receptor results in a conformational change in the receptor, which, in turn, activates the receptor, resulting in up- or down-regulation of gene expression.

A unique property of nuclear receptors that differentiates them from other classes of receptors is their ability to directly interact with and control the expression of genomic DNA. As a consequence, nuclear receptors play key roles in both embryonic development and adult homeostasis. Nuclear receptors may be classified according to either mechanism or homology.
[From Wikipedia, the free encyclopedia]

Interactions (the order is not curated; it follows the arrows of the diagram):
1. CAR/PXR Ligand leads to NR1I2
2. CAR/PXR Ligand leads to NR1I3
3. LXR ligand leads to NR1H3
4. NR1H3 leads to Ligand [nucleus]
5. NR1H3 inhibits [fatty acid transport] [nucleus]
6. AhR Ligand leads to AHR
7. PPAR alpha ligand leads to PPARA
8. PPARA leads to PPRE (PPARA:RXRA:Ligand:Co-activators complex)
9. PPARA inhibits SREBF1 [nucleus]
10. SRC:AIP:AHR:HSP90AA1:PTGES3 complex leads to HSP90AA1
11. SRC:AIP:AHR:HSP90AA1:PTGES3 complex leads to (AIP, SRC, PTGES3)
12. SRC:AIP:AHR:HSP90AA1:PTGES3 complex leads to AHR:Ligand complex
13. DNAJC7:NR1I3:HSP90AA1 complex leads to HSP90AA1
14. DNAJC7:NR1I3:HSP90AA1 complex leads to DNAJC7
15. DNAJC7:NR1I3:HSP90AA1 complex leads to NR1I3:Ligand complex
16. NR1I3:Ligand complex leads to PBREM (RXRA:NR1I3:Ligand complex)
17. CDC37 leads to SRC:CDC37 complex (dashed line)
18. SRC leads to SRC
19. SRC leads to EGFR (dashed line)
20. EGFR leads to [EGFR pathway]
21. [EGFR pathway] leads to TNF [nucleus]
22. TNF [nucleus] inhibits CYP1A1 [nucleus]
23. TNF [nucleus] leads to CYP1B1 [nucleus]
24. AHR leads to ARNT:AHR:Ligand complex
25. ARNT:AHR:Ligand complex leads to XRE (ARNT:AHR:Ligand complex)
26. NR1H3:Ligand complex leads to LXRE (NR1H3:Ligand:RXRA complex)
27. ARNT [nucleus] -- ARNT:AHR:Ligand complex
28. Co-activators [nucleus] binds PPRE (PPARA:RXRA:Ligand:Co-activators complex)
29. AHRR [nucleus] inhibits XRE (ARNT:AHR:Ligand complex)
30. NFE2L2 [nucleus] leads to NFE2L2 [nucleus]
31. NFE2L2 [nucleus] leads to NFE2L2
32. NR1H3 [nucleus] leads to NR1H3 [nucleus]
33. NR1H3 [nucleus] leads to NR1H3
34. ER ligand leads to ESR1
35. ESR1 leads to ESR1:Ligand complex
36. ESR1:Ligand complex leads to 2xESR1:2xLigand complex
37. 2xESR1:2xLigand complex leads to ERE (2xESR1:2xLigand complex)
38. NR1I2 [nucleus] leads to NR1I2
39. NR1I2 leads to HSP90AA1:NR1I2:DNAJC7 complex
40. HSP90AA1:NR1I2:DNAJC7 complex leads to HSP90AA1
41. HSP90AA1:NR1I2:DNAJC7 complex leads to DNAJC7
42. HSP90AA1:NR1I2:DNAJC7 complex leads to NR1I2:Ligand complex
43. NR1I2:Ligand complex leads to XRE (RXRA:NR1I2:Ligand complex)
44. NR1I3 [nucleus] leads to NR1I3
45. NR1I3 leads to NR1I3
46. PPARA [nucleus] leads to PPARA [nucleus]
47. PPARA [nucleus] leads to PPARA
48. RXRA [nucleus] leads to RXRA [nucleus]
49. RXRA [nucleus] -- PPRE (PPARA:RXRA:Ligand:Co-activators complex)
50. RXRA [nucleus] -- PBREM (RXRA:NR1I3:Ligand complex)
51. RXRA [nucleus] -- XRE (RXRA:NR1I2:Ligand complex)
52. RXRA [nucleus] -- LXRE (NR1H3:Ligand:RXRA complex)
53. GR ligand leads to NR3C1:HSP90AA1:p23 (PTGES3) complex
54. NR3C1:HSP90AA1:p23 (PTGES3) complex leads to NR3C1:Ligand complex
55. NR3C1:HSP90AA1:p23 (PTGES3) complex leads to (HSP90AA1, p23 (PTGES3))
56. NR3C1:Ligand complex leads to 2xNR3C1:2xLigand complex
57. 2xNR3C1:2xLigand complex leads to Ligand; Ligand; GRE (2xNR3C1 complex)
58. 2xNR3C1:2xLigand complex inhibits NFKB2 [nucleus]
59. 2xNR3C1:2xLigand complex inhibits JUN [nucleus]
60. 2xNR3C1:2xLigand complex leads to nGRE (2xNR3C1:2xLigand complex)
61. VDR ligand leads to VDR
62. VDR leads to VDR:Ligand complex
63. VDR:Ligand complex inhibits FXR Target genes [nucleus]
64. VDR:Ligand complex leads to VDRE (VDR:Ligand:RXRA complex) (with RXRA [nucleus])
65. NR0B2 [nucleus] inhibits (CYP8B1, CYP7A1)
66. NFE2L2:Ligand complex leads to ARE (RXRA:Ligand:NFE2L2 complex)
67. FXR ligand leads to NR1H4
68. NR1H4 leads to NR1H4:Ligand complex
69. NR1H4:Ligand complex leads to NR1H4:RXRA:Ligand complex (with RXRA [nucleus])
70. NR1H4:RXRA:Ligand complex leads to FXRE (NR1H4:RXRA:Ligand complex)
71. NRF2 ligand leads to KEAP1:NFE2L2 complex
72. KEAP1:NFE2L2 complex leads to NFE2L2 [nucleus] + KEAP1
73. KEAP1:NFE2L2 complex leads to degradation

Also drawn, without a connecting line: Coregulators (SRPX2, NCOA3, NRIP1, PSMC5, PPARGC1A, NCOA1, NCOA2); (KTN1, NAV3, AMIGO2, PMP2); (CYP2B6, CYP3A4, [Drug and steroid metabolism]); (TSC22D3, THBD, CCL20, ALOX5AP, [Inflammation]); (SPRY1, TNFAIP3, BIRC3, S100P, GADD45B, SNAI2, MFGE8, CDKN1C, BIRC2, [Growth and apoptosis]); (UGT1A3, UGT1A9, UGT1A4, UGT1A7, UGT1A6, UGT1A1, [Phase 2 metabolism]); (CYP1A1, CYP1B1, CYP1A2, [Drug and steroid metabolism]); (STAT3, [Cell proliferation and apoptosis]); (UGT1A9, UGT1A3, UGT1A4, UGT1A6, UGT1A1, [Phase 2 metabolism]); (SLC26A2, SLC19A2, MT1IP, STOM, SCNN1A, [Transport]); (CYP2B6, CYP2C9, CYP3A4, [Drug and steroid metabolism]); (PDK4, ACOX1, GPAM, PCK1, [Metabolism]); (UGT1A9, [Phase 2 metabolism]); (SERTAD2, FGFBP1, SERPINB9, CUL1, [Growth and apoptosis]); (SULT2A1, SULT1A1, CYP4A11, ALAS1, EHHADH, FOXO1); (ABCC3, ABCB1, ABCC2, [Multi-drug resistance]); (HSP90AA1, DNAJB1, HSPA1A, SERPINA1, G6PD, HSP90AB1, SQSTM1, PGD, ME1, HMOX1); Coregulators (SP1, JUN); (CYP3A7, CYP2A6, CYP3A4, CYP2B6, GSTA2, CYP2C9, CYP3A5, CYP2C19, [Drug and steroid metabolism]); (CYP3A4, CYP2C9, CYP3A5, [Drug and steroid metabolism], CYP2A6, CYP2C19, GSTA2, CYP2B6); (CCL2, PTGS2, IL11, PDE4B, [Inflammation]); Co-activators; TATA box (NCOA1, EP300); (ABCC4, ABCB1, ABCC2, ABCC3, [Multi-drug resistance]); (B3GNT5, ANGPTL4, MGAM, ETNK2, [Metabolism]); (SLC7A11, GPX3, TXN, SOD3, TXNRD3, GSR, FTL, SRXN1, GPX2, TXNRD1, FTH1, PRDX6, PRDX1, GGT1, GCLC, [Antioxidant proteins], GCLM, BLVRB); Coregulators (NCOA1, NCOA2, SMC1A, SP1, NCOA6, PPARGC1A); Coregulators (SMARCA1, SRC, GCC1, KAT2B, EP300); (EPHA2, TGFB2, HBEGF, EPHA3, TGFA, PDGFB, TGFB1, HGF, EGR1, TGFBR2, FGF13, AGER, NRG1, [Growth factors and receptors]); (SLC2A11, SLC2A1, SLC2A6, SLC2A10, SLC2A9, ABCC3, ABCC5, SLC2A7, SLC2A13, SLC2A4, SLC2A2, ABCC4, SLC2A8, SLC2A12, SLC2A14, ABCC2, SLC2A5, SLC2A3, [Transport], SLC5A2, SLC5A1, SLC5A4, SLC5A10, SLC5A9, SLC5A6, SLC5A11, SLC5A12, SLC5A3, SLC5A7, SLC5A8, SLC5A5, SLC6A2, SLC6A1, SLC6A4, SLC6A11, SLC6A9, SLC6A6, SLC6A13, SLC6A14, SLC6A3, SLC6A7, SLC6A8, SLC6A5, SLC6A16, SLC6A15, SLC6A18, SLC6A20, SLC6A17, SLC6A19, SLC39A2, SLC39A1, SLC39A4, SLC39A10, SLC39A9, SLC39A6, SLC39A11, SLC39A12, SLC39A3, SLC39A7, SLC39A8, SLC39A5, SLC39A13, SLC39A14); (PPARD, MAFG, [Transcription factors], MAFF, NFE2L2); (ABCG5, ABCG8, [Multi-drug resistance]); (UGT1A3, GSTA2, UGT1A1, GSTA1, UGT2B7, UGT1A9, GSTA3, MGST3, MGST2, GSTT2, GSTA4, UGT1A7, GSTA5, GSTT1, GSTP1, UGT1A4, UGT1A6, [Phase 2 proteins], GSTM5, GSTM1, GSTM2, GSTM3, GSTM4); ([Phase 2 metabolism], UGT1A1, UGT1A4, UGT1A6, UGT1A9, UGT1A3); (SLCO1B1, FOXO1, CYP4F12, SULT2A1); (CYP7A1, FASN, SCD); ([Cell proliferation and differentiation], CDKN1B, JUND, IGFBP1, JUN, IL2, HES1); (CYP7A1, SULT2A1); (IL17B, TGFB1, IL12A, IL12B, IFNG, IL1B, [Inflammation], SERPINB2, MGST1); (SDPR (CAVIN2), SRGN, GPR115 (ADGRF4), GPR153, LRRC8A, DNAJC15, TNS4, ABHD2, SPINK13, PRRG4); (RGS2, FGD4, EDN2, SEC14L1, POU5F1,
EPB41L4B, CDC42EP3, CPEB4, PPP1R14C, AKAP13, TGFBR3, ANKRD1, DNER, [Signal transduction]); (ZIC2, BHLHE40, ARL5B, CXCR7 (ACKR3), ENC1, PLK2, [Signal transduction]); EHHADH; (CYP2A6, CES1, PTGR1, CBR1, ALDH3A1, CYP4A11, CES5A, NQO1, ADH7, CES2, CES4A, CBR3, CES3, [Phase 1 proteins]); Unknown [nucleus]; PPP2R4 (PTPA) [nucleus]; KLK15 [nucleus]; SCP2 [nucleus]; ACAA1 [nucleus]; DBI [nucleus]; FABP1 [nucleus]; SLC27A1 [nucleus]; CYP4A11 [nucleus]; APOA1 [nucleus]; CPT1A [nucleus]; APOA2 [nucleus]; CPT2 [nucleus]; APOC3 [nucleus]; ACADM [nucleus]; APOA5 [nucleus]; PLTP [nucleus]; CYP7A1 [nucleus]; CYP8B1 [nucleus]; CCND1 [nucleus]; CDK1 [nucleus]; CDK4 [nucleus]; MYC [nucleus]; CYP3A4 [nucleus]; FGF19 [nucleus]; SULT2A1 [nucleus]; UGT2B4 [nucleus]; IRS2 [nucleus]; FKBP5 [nucleus]; IP6K3 [nucleus]; PPARGC1A [nucleus]; ABCB4 [nucleus]; NR0B2 [nucleus]; ABCB11 [nucleus]; SLC27A5 [nucleus]; SLC10A1 [nucleus]; BAAT [nucleus]; SLCO2B1 [nucleus]

Genes and proteins (318): SLC7A11, CYP2A6, HSP90AA1, IL17B, SLC26A2, NR3C1, KEAP1, CCL2, SPRY1, PPARD, CYP2B6, SMARCA1, CAVIN2, CYP3A4, NCOA1, EPHA2, NR0B2, TGFB2, KTN1, HBEGF, CES1, SRGN, PTGR1, PPARGC1A, PDK4, UGT1A3, ZIC2, TSC22D3, ABCB11, NCOA2, SMC1A, RGS2, CBR1, CYP1A1, TGFB1, BHLHE40, ARL5B, IL12A, SLC2A11, GSTA2, SLC2A1, EPHA3, CYP2C9, ADGRF4, BAAT, GPX3, UGT1A1, TNFAIP3, ALDH3A1, SRC, UGT1A9, B3GNT5, FGD4, ABCC3, MAFG, GPR153, TGFA, SLC2A6, DNAJB1, SP1, CYP3A5, CYP7A1, CYP4A11, CES3, SULT2A1, CAP2, GSTA1, PTGS2, THBD, CYP8B1, IL12B, IFNG, PPARA, UGT2B7, CES5A, CCL20, NAV3, EDN2, ANGPTL4, ACOX1, PDGFB, ABCB1, SLCO2B1, TXN, GSTA3, IP6K3, SEC14L1, SLC7A5, NFE2L2, HSPA1A, ABCG5, IRS2, SOD3, POU5F1, ABCB4, SLC2A10, IL11, DNAJC7, CYP1B1, NFKB2, MGST3, TXNRD3, GSR, NR1H4, SLC19A2, IL1B, FKBP5, NCOA6, CYP1A2, MGST2, MGAM, MAFF, GSTT2, FTL, LRRC8A, SRXN1, EPB41L4B, CDC42EP3, BIRC3, SERTAD2, HGF, GSTA4, SLC10A1, GPX2, MT1IP, ABCC2, GPAM, UGT1A4, SULT1A1, DNAJC15, JUN, SLC2A9, EGR1, S100P, ETNK2, GADD45B, SNAI2, CPEB4, SERPINA1, TXNRD1, PCK1, FTH1, STAT3, NQO1, JUNB, G6PD, ACKR3, AMIGO2, ADH7, MFGE8, SLC27A5, CYP2C19, TGFBR2, PRDX6, PRDX1, STOM, SCNN1A, MYOF, GGT1, HSP90AB1, NR1I3, ENC1, PPP1R14C, CES2, ALOX5AP, SQSTM1, GCLC, GCC1, UGT1A7, CES4A, FGF13, PDE4B, ABCC5, SLC2A7, NR1H3, SLC2A13, PGD, SLC2A4, FASN, GCLM, AGER, ACAA1, CDKN1C, RXRA, BLVRB, UGT2B4, FGFBP1, SREBF1, UGT1A6, SERPINB2, SLC2A2, BIRC2, PMP2, GSTA5, AKAP13, TNS4, NRG1, KAT2B, GSTT1, ME1, ABCC4, HMOX1, POLK, ALAS1, SLC2A8, CBR3, ESR1, SLC2A12, GSTP1, PTPA, EP300, TGFBR3, CYP3A7, ANKRD1, ABHD2, SPINK13, SERPINB9, EHHADH, SLC2A14, CUL1, DNER, PLK2, ABCG8, PRRG4, MGST1, SLC2A5, SLC2A3, FGF19, AHRR, CDKN1B, AIP, AHR, JUND, IGFBP1, BAX, EGFR, TNF, PTGES3, IL2, HES1, ARNT, CDC37, SCP2, CPT1A, APOC3, FABP1, CCND1, PLTP, DBI, APOA2, CPT2, APOA1, ACADM, CDK4, MYC, SLC27A1, KLK15, APOA5, CDK1, SLCO1B1, NR1I2, SRPX2, NCOA3, FOXO1, CYP4F12, NRIP1, PSMC5, VDR, GSTM5, GSTM1, GSTM2, GSTM3, GSTM4, SLC5A2, SLC5A1, SLC5A4, SLC5A10, SLC5A9, SLC5A6, SLC5A11, SLC5A12, SLC5A3, SLC5A7, SLC5A8, SLC5A5, SLC6A2, SLC6A1, SLC6A4, SLC6A11, SLC6A9, SLC6A6, SLC6A13, SLC6A14, SLC6A3, SLC6A7, SLC6A8, SLC6A5, SLC6A16, SLC6A15, SLC6A18, SLC6A20, SLC6A17, SLC6A19, SLC39A2, SLC39A1, SLC39A4, SLC39A10, SLC39A9, SLC39A6, SLC39A11, SLC39A12, SLC39A3, SLC39A7, SLC39A8, SLC39A5, SLC39A13, SLC39A14, SCD

Metabolites: Ligand (Wikidata Q899107)

Linked pathways: Bile acid neosynthesis; Bile acid & xenobiotics transport; Transcription factors; Phase 2 metabolism; Drug and steroid metabolism; Cell proliferation and differentiation; Metabolism; Cell proliferation and apoptosis; Antioxidant proteins; bile acid conjugation; Inflammation; EGFR pathway; Hepatocyte proliferation; mitochondrial omega-oxidation; Cholesterol catabolism; peroxisomal beta-oxidation; lipoprotein metabolism; fatty acid transport; mitochondrial beta-oxidation; Bile acid detoxification; Growth and apoptosis; Signal transduction; Transport; Nuclear receptors; Multi-drug resistance; Phase 1 proteins; Phase 2 proteins; Growth factors and receptors
Diagram labels: TATA box; CAR target genes; PXR target genes; PPAR alpha target genes; AhR target genes; Other; LXR target genes; ER target genes; GR stimulatory target genes; GR inhibitory target genes; NRF2 target genes; VDR target genes
Notes on components:
- CYP7A1: is not affected in human
- SULT1A1: during fasting
- PPP2R4 (PTPA): plays a role in translocation of CAR
- Ligand: Omeprazole, TCDD, PCB
- [Hepatocyte proliferation]: in mice (possibly also in humans?)
Literature for components:
- IL17B: PMID 20619336
- NR3C1: PMID 12573484
- [Bile acid neosynthesis]: PMID 20399894
- CYP2B6: PMID 15581595
- CYP3A4: PMID 18288955
- [Bile acid & xenobiotics transport]: PMID 20399894
- NR0B2: PMID 15581595
- PPARGC1A: PMID 15581595
- UGT1A3: PMID 21420387
- TGFB1: PMID 12573486
- IL12A: PMID 16289099
- CYP2C9: PMID 18288955
- UGT1A1: PMID 21420387
- UGT1A9: PMID 21420387
- ABCC3: PMID 15581595
- CYP3A5: PMID 18288955
- CYP7A1: PMID 15581595
- CES3: PMID 15598615
- CAP2: PMID 15598615
- IL12B: PMID 16289099
- IFNG: PMID 16289099
- [Transcription factors]: PMID 19321346
- UGT2B7: PMID 21420387
- SULT2A1: PMID 17595319
- ABCB1: PMID 12611900
- SLC7A5: PMID 20619336
- CYP2A6: PMID 12611900
- ABCG5: PMID 21908933
- NR1H4: PMID 20399894
- IL1B: PMID 12573486
- CYP7A1: PMID 19106115
- GPX2: PMID 15923610
- ABCC2: PMID 15581595
- UGT1A4: PMID 21420387
- SULT1A1: PMID 15004031
- NQO1: PMID 21189866
- JUNB: PMID 12573486
- CYP2C19: PMID 18288955
- MYOF: PMID 20619336
- [Antioxidant proteins]: PMID 19321346
- UGT1A7: PMID 21420387
- CYP3A4: PMID 15581595
- CYP4A11: PMID 15581595
- [bile acid conjugation]: PMID 20399894
- NR1H3: PMID 21908933
- FASN: PMID 15581595
- ACAA1: PMID 14999402
- RXRA: PMID 15610735, 11803135
- SREBF1: PMID 15581595
- UGT1A6: PMID 21420387
- SERPINB2: PMID 12573486
- POLK: PMID 12573486
- ALAS1: PMID 12611900
- GSTA2: PMID 12611900
- SULT2A1: PMID 14978251
- ESR1: PMID 21124311
- CYP2B6: PMID 18288955
- CYP3A7: PMID 18288955
- EHHADH: PMID 15581595
- CYP2A6: PMID 18288955
- ABCG8: PMID 21908933
- MGST1: PMID 17944540
- FGF19: PMID 15581595
- UGT1A1: PMID 11343253
- UGT1A6: PMID 21420387, 18288955, 17266942
- AHRR: PMID 12573486
- CDKN1B: PMID 12573486
- CYP1B1: PMID 12573486, 18288955, 17266942, 15598615, 20619336
- UGT1A1: PMID 21420387, 18288955, 17266942
- ALDH3A1: PMID 20619336
- GSTA2: PMID 18288955, 17266942
- JUND: PMID 17952121
- NQO1: PMID 18288955, 17266942
- IGFBP1: PMID 15496506
- NFE2L2: PMID 17266942
- BAX: PMID 12573486
- JUN: PMID 15897893
- CYP1A2: PMID 12573486, 18288955, 17266942, 15598615, 20619336
- IL2: PMID 11120824
- HES1: PMID 21226706
- CYP1A1: PMID 12573486, 20619336, 17266942, 18288955, 15598615
- UGT1A9: PMID 21420387, 14999402
- NR1H3: PMID 14999402
- SCP2: PMID 14999402
- CPT1A: PMID 14999402
- APOC3: PMID 14999402
- FABP1: PMID 14999402
- CCND1: PMID 14999402
- PLTP: PMID 14999402
- DBI: PMID 14999402
- APOA2: PMID 14999402
- CPT2: PMID 14999402
- APOA1: PMID 14999402
- CYP4A11: PMID 14999402
- ACADM: PMID 14999402
- CDK4: PMID 14999402
- CYP7A1: PMID 14999402
- MYC: PMID 14999402
- SLC27A1: PMID 14999402
- KLK15: PMID 14999402
- APOA5: PMID 14999402
- CDK1: PMID 14999402
- CYP8B1: PMID 14999402
- SLCO1B1: PMID 19129222
- FOXO1: PMID 15340055
- CYP4F12: PMID 19129222
- UGT1A1: PMID 19129222
- ABCC4: PMID 19129222
- GSTA2: PMID 19129222
- ABCB1: PMID 19129222
- NR3C1: PMID 12573484, 15541765
- CYP2C9: PMID 15581595
- [Bile acid detoxification]: PMID 20399894
- [Inflammation]: PMID 15501915
- [Growth and apoptosis]: PMID 15501915
- [Signal transduction]: PMID 15501915
- [Metabolism]: PMID 15501915
- [Transport]: PMID 15501915
- [Phase 1 proteins]: PMID 19321346
- [Phase 2 proteins]: PMID 19321346
- [Transport]: PMID 19321346
- [Growth factors and receptors]: PMID 19321346
References:
- Bock KW (2011) From differential induction of UDP-glucuronosyltransferases in rat liver to characterization of responsible ligand-activated transcription factors, and their multilevel crosstalk in humans. Biochem Pharmacol. PMID 21420387
- Maglich JM et al. (2004) The nuclear receptor CAR is a regulator of thyroid hormone metabolism during caloric restriction. J Biol Chem. PMID 15004031
- Weiss C et al. (2008) TCDD deregulates contact inhibition in rat liver oval cells via Ah receptor, JunD and cyclin A. Oncogene. PMID 17952121
- Haarmann-Stemmann T et al. (2009) Growth factors, cytokines and their receptors as downstream targets of arylhydrocarbon receptor (AhR) signaling pathways. Biochem Pharmacol. PMID 18848820
- Vezina CM et al. (2004) Subchronic exposure to TCDD, PeCDF, PCB126, and PCB153: effect on hepatic gene expression. Environ Health Perspect. PMID 15598615
- Handschin C et al. (2005) Regulatory network of lipid-sensing nuclear receptors: roles for CAR, PXR, LXR, and FXR. Arch Biochem Biophys. PMID 15581595
- Mandard S et al. (2004) Peroxisome proliferator-activated receptor alpha target genes. Cell Mol Life Sci. PMID 14999402
- Echchgadda I et al. (2004) Dehydroepiandrosterone sulfotransferase is a target for transcriptional induction by the vitamin D receptor. Mol Pharmacol. PMID 14978251
- Gadaleta RM et al. (2010) Bile acids and their nuclear receptor FXR: Relevance for hepatobiliary and gastrointestinal disease. Biochim Biophys Acta. PMID 20399894
- Mimura J et al. (2003) Functional role of AhR in the expression of toxic effects by TCDD. Biochim Biophys Acta. PMID 12573486
- Cai Y et al. (2002) The role of hepatocyte RXR alpha in xenobiotic-sensing nuclear receptor-mediated pathways. Eur J Pharm Sci. PMID 11803135
- Nilsson S et al. (2011) Estrogen receptors: therapies targeted to receptor subtypes. Clin Pharmacol Ther. PMID 21124311
- Xu RX et al. (2004) A structural basis for constitutive activity in the human CAR/RXRalpha heterodimer. Mol Cell. PMID 15610735
- Tachibana K et al. (2005) Gene expression profiling of potential peroxisome proliferator-activated receptor (PPAR) target genes in human hepatoblastoma cell lines inducibly expressing different PPAR isoforms. Nucl Recept. PMID 16197558
- Smoak KA et al. (2004) Mechanisms of glucocorticoid receptor signaling during inflammation. Mech Ageing Dev. PMID 15541765
- Li AC et al. (2004) PPAR- and LXR-dependent pathways controlling lipid metabolism and the development of atherosclerosis. J Lipid Res. PMID 15489539
- Rochette-Egly C et al. (2009) Dynamic and combinatorial control of gene expression by nuclear retinoic acid receptors (RARs). Nucl Recept Signal. PMID 19471584
- Maglich JM et al. (2003) Identification of a novel human constitutive androstane receptor (CAR) agonist and its use in the identification of CAR target genes. J Biol Chem. PMID 12611900
- Sugatani J et al. (2001) The phenobarbital response enhancer module in the human bilirubin UDP-glucuronosyltransferase UGT1A1 gene and regulation by the nuclear receptor CAR. Hepatology. PMID 11343253
- Weiss C et al. (2005) TCDD induces c-jun expression via a novel Ah (dioxin) receptor-mediated p38-MAPK-dependent pathway. Oncogene. PMID 15897893
- Krogsdam AM et al. (2002) Nuclear receptor corepressor-dependent repression of peroxisome-proliferator-activated receptor delta-mediated transactivation. Biochem J. PMID 11903058
- Rowlands JC et al. (1997) Aryl hydrocarbon receptor-mediated signal transduction. Crit Rev Toxicol. PMID 9099515
- Kodama S et al. (2004) Nuclear receptors CAR and PXR cross talk with FOXO1 to regulate genes that encode drug-metabolizing and gluconeogenic enzymes. Mol Cell Biol. PMID 15340055
- Lindsey S et al. (2011) The aryl hydrocarbon receptor (AHR) transcription factor regulates megakaryocytic polyploidization. Br J Haematol. PMID 21226706
- Hariparsad N et al. (2009) Identification of pregnane-X receptor target genes and coactivator and corepressor binding to promoter elements in human hepatocytes. Nucleic Acids Res. PMID 19129222
- Drocourt L et al. (2002) Expression of CYP3A4, CYP2B6, and CYP2C9 is regulated by the vitamin D receptor pathway in primary human hepatocytes. J Biol Chem. PMID 11991950
- Jeon MS et al. (2000) The murine IL-2 promoter contains distal regulatory elements responsive to the Ah receptor, a member of the evolutionarily conserved bHLH-PAS transcription factor family. J Immunol. PMID 11120824
- Pascussi JM et al. (2003) The expression of CYP2B6, CYP2C9 and CYP3A4 genes: a tangle of networks of nuclear and steroid receptors. Biochim Biophys Acta. PMID 12573484
- Banning A et al. (2005) The GI-GPx gene is a target for Nrf2. Mol Cell Biol. PMID 15923610
- Hayes JD et al. (2009) NRF2 and KEAP1 mutations: permanent activation of an adaptive response in cancer. Trends Biochem Sci. PMID 19321346
- Wang JC et al. (2004) Chromatin immunoprecipitation (ChIP) scanning identifies primary glucocorticoid receptor target genes. Proc Natl Acad Sci U S A. PMID 15501915
- Le Vee M et al. (2010) Involvement of aryl hydrocarbon receptor in basal and 2,3,7,8-tetrachlorodibenzo-p-dioxin-induced expression of target genes in primary human hepatocytes. Toxicol In Vitro. PMID 20619336
- Echchgadda I et al. (2007) The xenobiotic-sensing nuclear receptors pregnane X receptor, constitutive androstane receptor, and orphan nuclear receptor hepatocyte nuclear factor 4alpha in the regulation of human steroid-/bile acid-sulfotransferase. Mol Endocrinol. PMID 17595319
- Willson TM et al. (2002) PXR, CAR and drug metabolism. Nat Rev Drug Discov. PMID 12120277
- Han S et al. (2009) Mechanism of vitamin D receptor inhibition of cholesterol 7alpha-hydroxylase gene transcription in human hepatocytes. Drug Metab Dispos. PMID 19106115
- Koehle C et al. (2007) Coordinate regulation of Phase I and II xenobiotic metabolisms by the Ah receptor and Nrf2. Biochem Pharmacol. PMID 17266942
- Marchand A et al. (2005) 2,3,7,8-Tetrachlorodibenzo-p-dioxin induces insulin-like growth factor binding protein-1 gene expression and counteracts the negative effect of insulin. Mol Pharmacol. PMID 15496506
- Rodriguez-Sosa M et al. (2005) Over-production of IFN-gamma and IL-12 in AhR-null mice. FEBS Lett. PMID 16289099
- Hashimoto K et al. (2011) Crosstalk of thyroid hormone receptor and liver X receptor in lipid metabolism and beyond [Review]. Endocr J. PMID 21908933
- Mueller M et al. (2010) Nrf2 target genes are induced under marginal selenium-deficiency. Genes Nutr. PMID 21189866
- Timsit YE et al. (2007) CAR and PXR: the xenobiotic-sensing receptors. Steroids. PMID 17284330
- Pavek P et al. (2008) Xenobiotic-induced transcriptional regulation of xenobiotic metabolizing enzymes of the cytochrome P450 superfamily in human extrahepatic tissues. Curr Drug Metab. PMID 18288955
- Hockley SL et al. (2007) AHR- and DNA-damage-mediated gene expression responses induced by benzo(a)pyrene in human cell lines. Chem Res Toxicol. PMID 17944540
- Gao H et al. (2008) Genome-wide identification of estrogen receptor alpha-binding sites in mouse liver. Mol Endocrinol. PMID 17901129